Text mining of the figure suggests these Homo sapiens genes: AGT, YWHAG, APP, HLA-DRB1, KNG1, CCNY, LPP, RGS1

Caption: Various small molecules interact with shared ADs genes suggesting that SNPs in these genes could be modulated through these factors. This networking also demonstrates that current drugs those are used to treat various ADs interact with these newly associated genes. Susceptible gene with risk allele carrying patients could be better benefitted with the specific drug that interacts with that gene. Associated genes (dark blue), interconnecting genes (light blue), small molecules and miRNAs (red and orange respectively).
Paper: Gene Network Analysis of Small Molecules with Autoimmune Disease Associated Genes Predicts a Novel Strategy for Drug Efficacy. Amit K. Maiti, et al. Autoimmun Rev. ;12(4):510-522. PMC3577986, F6
Pathway figure: Gene Network Analysis of Small Molecules with Autoimmune Disease Associated Genes Predicts a Novel Strategy for Drug Efficacy
